CDKN2AIP (CDKN2A interacting protein)
Signalling relations curated in SPIKE. Organism: Homo sapiens.

Upstream: ATR regulates (effect not stated) CDKN2AIP by phosphorylation. Stokes et al (Comb Lab) [Stokes 2007, PMID 18077418]